Organism: Homo sapiens

Receptors in cell-cell communication lists:
CD7 (T-cell antigen CD7): listed by ConnectomeDB2025, LIANA consensus, NicheNet v1, NicheNet v2, Qiao 2014, connectomeDB2020; plasma membrane; secreted ligand; predicted; PMID 24157461, 24211252, 10652336
TNFRSF18 (Tumor necrosis factor receptor superfamily member 18): listed by ConnectomeDB2025; inferred from the human pair; PMID 32769121

Ligand: SECTM1
Protein name: Secreted and transmembrane protein 1